Riboflavin biosynthesis in Salmonella choleraesuis (strain SC-B67)

Class: Cofactor biosynthesis

Sub-pathway: 2-hydroxy-3-oxobutyl phosphate from D-ribulose 5-phosphate
Step 1 of 1: 3,4-dihydroxy-2-butanone 4-phosphate synthase, gene ribB (SCH_3141), UniProt Q57JR5, EC 4.1.99.12
  D-ribulose 5-phosphate = (2S)-2-hydroxy-3-oxobutyl phosphate + formate + H(+) [RHEA:18457]
  Cofactors: Mg(2+), Mn(2+)
  Function: Catalyzes the conversion of D-ribulose 5-phosphate to formate and 3,4-dihydroxy-2-butanone 4-phosphate.
  Evidence for the pathway: by sequence model

Sub-pathway: 5-amino-6-(D-ribitylamino)uracil from GTP
Step 1 of 4: GTP cyclohydrolase-2, gene ribA (SCH_1706), UniProt Q57NU9, EC 3.5.4.25
  GTP + 4 H2O = 2,5-diamino-6-hydroxy-4-(5-phosphoribosylamino)-pyrimidine + formate + 2 phosphate + 3 H(+) [RHEA:23704]
  Cofactors: Zn(2+)
  Evidence for the pathway: by sequence model

Sub-pathway: riboflavin from 2-hydroxy-3-oxobutyl phosphate and 5-amino-6-(D-ribitylamino)uracil
Step 1 of 2: 6,7-dimethyl-8-ribityllumazine synthase, gene ribH (SCH_0458), UniProt Q57SE7, EC 2.5.1.78
  (2S)-2-hydroxy-3-oxobutyl phosphate + 5-amino-6-(D-ribitylamino)uracil = 6,7-dimethyl-8-(1-D-ribityl)lumazine + phosphate + 2 H2O + H(+) [RHEA:26152]
  Function: Catalyzes the formation of 6,7-dimethyl-8-ribityllumazine by condensation of 5-amino-6-(D-ribitylamino)uracil with 3,4-dihydroxy-2-butanone 4-phosphate. This is the penultimate step in the biosynthesis of riboflavin.
  Evidence for the pathway: by sequence model
